Protoporphyrin-IX biosynthesis in Clostridium acetobutylicum (strain ATCC 824 / DSM 792 / JCM 1419 / IAM 19013 / LMG 5710 / NBRC 13948 / NRRL B-527 / VKM B-1787 / 2291 / W)

Class: Porphyrin-containing compound metabolism

Sub-pathway: 5-aminolevulinate from L-glutamyl-tRNA(Glu)
Step 1 of 2: Glutamyl-tRNA reductase, gene hemA (CA_C0095), UniProt Q97MU6, EC 1.2.1.70
  (S)-4-amino-5-oxopentanoate + tRNA(Glu) + NADP(+) = L-glutamyl-tRNA(Glu) + NADPH + H(+) [RHEA:12344]
  Evidence for the pathway: by sequence model
Step 2 of 2: Glutamate-1-semialdehyde 2,1-aminomutase, gene hemL (CA_C0099), UniProt Q97MU2, EC 5.4.3.8
  (S)-4-amino-5-oxopentanoate = 5-aminolevulinate [RHEA:14265]
  Cofactors: pyridoxal 5'-phosphate
  Location: Cytoplasm
  Evidence for the pathway: by sequence model

Sub-pathway: coproporphyrinogen-III from 5-aminolevulinate
Step 2 of 4: Porphobilinogen deaminase, gene hemC (CA_C0097), UniProt Q97MU4, EC 2.5.1.61
  4 porphobilinogen + H2O = hydroxymethylbilane + 4 NH4(+) [RHEA:13185]
  Cofactors: dipyrromethane
  Function: Tetrapolymerization of the monopyrrole PBG into the hydroxymethylbilane pre-uroporphyrinogen in several discrete steps.
  Evidence for the pathway: by sequence model
